MNXR195803: reaction in the MetaNetX namespace

Reaction: 4-Methylene-2-oxoglutarate (MNXM1369193) + H2O (WATER) = 2 H(+) (MNXM1) + (R)-4-hydroxy-4-methyl-2-oxoglutarate (MNXM2196)
Mass and charge balanced.
Compounds:
- 4-Methylene-2-oxoglutarate (MNXM1369193; chebi:1898), C6H6O5, charge 0, SMILES C=C(CC(=O)C(=O)O)C(=O)O
- H2O (WATER; mnx:WATER), H2O, charge 0, SMILES [H]O[H]
- H(+) (MNXM1; mnx:PROTON), H, charge 1, SMILES [H+]
- (R)-4-hydroxy-4-methyl-2-oxoglutarate (MNXM2196; metacycM:CPD-11855), C6H6O6, charge -2, SMILES C[C@@](O)(CC(=O)C(=O)[O-])C(=O)[O-]
EC numbers: 4.2.1.-

The same reaction in each source database:
- KEGG R05078: Parapyruvate <=> 4-Methylene-2-oxoglutarate + H2O
- MetaCyc R108-RXN: 2-oxo-4-carboxypent-4-enoate + H2O = 4-hydroxy-4-methyl-2-oxoglutarate
